ZDB-PUB-180614-18
GO-CAM causal activity model. Organism: Danio rerio.
Gene products: npc1

Activities in causal order:
1. activity of npc1 [mutant phenotype: PMID 29897878]
   is causally upstream of or within step 2 (cholesterol homeostasis) [mutant phenotype: PMID 29897878]

2. cholesterol homeostasis
   occurs in: hepatocyte [PMID 29897878]